Target: ARPC2
Organism: Homo sapiens
Identifier: O15144
Protein name: Actin-related protein 2/3 complex subunit 2

Regulation collected from pathway and interaction resources:
ACTB (Actin, cytoplasmic 1) activates ARPC2 [Adhesome, Wang; PMID 10592173, 9600938]
CTTN (Src substrate cortactin) activates ARPC2 [Adhesome, Wang; PMID 11018051]
Signalling regulators without a cited paper, each activates ARPC2: ABI1, ABI2, ARF1, ARHGAP10, BRK1, CYFIP2, ENAH, NCKAP1, WAS, WASF1, WASF2, WASF3, WASL [Wang]
AR (Androgen receptor) regulates transcription of ARPC2 [HTRIdb; PMID 20610535]
FOXP3 (Forkhead box protein P3) regulates transcription of ARPC2 [HTRIdb; PMID 20554955]
Binding partners, no direction known: ACTR2 [HINT, Wang; PMID 26496610, 35271311, 38267598]; ACTR3 [HINT, HPRD, Wang; PMID 11721045, 11741539, 32548263, 32661131, 33961781, 35271311, 38267598]; ACTR3B [HINT, IntAct, SPIKE; PMID 17353931, 33961781, 35271311, 17145710]; ARPC1A [HINT, Wang; PMID 26655834, 33961781, 35271311]; ARPC1B [HINT, HPRD, Wang; PMID 11721045, 11741539, 20404198, 20603326, 26655834, 32548263, 32661131, 33961781, 35271311, 38267598]; ARPC3 [BioGRID, HINT, Wang; PMID 38367669, 9230079, 23148219, 33961781, 35271311]; ARPC4 [HINT, HPRD, Lit-BM-17, Wang; PMID 11162547, 11721045, 11741539, 32548263, 32661131, 33961781, 35271311, 38267598, 11805826]; ARPC5 [HINT, Wang; PMID 26655834, 35271311]; CORO1B [Adhesome, HINT, HPRD; PMID 16027158, 17350576]; TIAM1 [Adhesome, Wang; PMID 16599904]; VCL [Adhesome, Wang; PMID 12473693]

Intercellular roles and location: ecm, intracellular, intracellular intercellular related